# Axin-TNKS2-KIF3A complex
Organism: Mus musculus
Source: CORUM 5.0

Subunits:
- Axin1
- Kif3a
- Tnks2